Engulfment and cell motility protein 1 (gene ELMO1, UniProt Q92556, HMDBP11495, locus 7p14.1); also called Protein ced-12 homolog

Organism: Homo sapiens
Location: Cell membrane; Cytoplasm
General function: Involved in binding
Specific function: Involved in cytoskeletal rearrangements required for phagocytosis of apoptotic cells and cell motility. Acts in assocation with DOCK1 and CRK. Was initially proposed to be required in complex with DOCK1 to activate Rac Rho small GTPases. May enhance the guanine nucleotide exchange factor (GEF) activity of DOCK1
Domains: ELMO_CED12 (PF04727)

Associated metabolites:
Guanosine triphosphate; Guanosine diphosphate; Guanosine monophosphate

Gene Ontology:
Component: non-membrane-bounded organelle; intracellular non-membrane-bounded organelle; organelle; cytoskeleton
Function: binding
Process: cellular membrane organization; phagocytosis; membrane invagination; endocytosis; cellular process

References:
PMID 14702039, PMID 15489334, PMID 19608861, PMID 19690332, PMID 11230166, PMID 12690205, PMID 12134158, PMID 9179496, PMID 17881735, PMID 11595183, PMID 12029088